Dmbt1
Organism: Mus musculus
Protein name: Scavenger receptor cysteine-rich domain-containing protein DMBT1

Receptors in cell-cell communication lists:
1. Olr1 (Oxidized low-density lipoprotein receptor 1): listed by Cain 2020